Relations of Homo sapiens MIR3935 in Comparative Toxicogenomics Database, through Pathway Commons

MIR3935 is affected by sodium arsenite [PMID 29207610, 34032870].